# ETS1 (ETS proto-oncogene 1, transcription factor) (part 2 of 3)

Organism: Homo sapiens
Source: HTRIdb
Content: experimentally verified transcription factor binding to human genes, grouped by technique and paper

Chromatin Immunoprecipitation coupled with deep sequencing, PMID 20019798, continued:
DNAJB5, GANAB, BMF, CRADD, ARHGEF18, FAM107B, APOLD1, PRKRIP1, SNURF, AHI1, SLC12A2-DT, KBTBD7, PEMT, ZNF699, PSMA5, COQ4, PIK3R1, C1orf50, TULP3, GBGT1, RCL1, GPR65, EIF3B, CLCN3, RHBDD2,
UTP20, INTS15, ACBD4, RHOBTB3, ZNF33B, HADHB, CSRNP1, ZNF101, DENR, ZNF251, COBL, GM2A, PAK1, ZBTB11, HKDC1, SNTB2, SNF8, NEIL2, EHF, MPPE1, GRAP2, GSK3A, ABCA17P, GPRASP3, APAF1,
ANKRD11, TMEM14B, C16orf86, PNMA5, P3H1, TOPBP1, PPP1CA, ADTRP, TTC21A, PA2G4P4, KCTD10, RNF166, CSNK2A1, ZMYND11, ACACA, C9orf50, SYS1, KLF14, DLG4, MDM4, CHEK2, BPNT2, CEP57L1, LAMTOR3, CEP112,
HMBS, NDFIP2, ATP12A, ZNF551, VCPIP1, ANAPC4, PEX6, ADCY3, GGTLC1, CACNB3, PTRHD1, BLTP2, LRRC74A, YTHDC2, CLTA, RXRB, NCEH1, MRM1, HADHA, NCALD, XPC, PHF6, SLC39A3, PSPH, POLR2G,
PMF1, DRC11, ABTB2, MXD1, TIMM8A, ZNF770, NDUFV2, ZRSR2, PDE4D, EIF3I, CHMP4B, GOPC, NDUFB9, LINC01816, GPR63, METTL21A, SUMF2, CMIP, DXO, AQR, LSP1, RPA2, ETS2, PPTC7, CALCOCO2,
PAN2, RPL7L1, ALKBH7, TRMT6, DLG5, DHX37, KRT74, CEP68, SLC31A2, RPS20, VIPAS39, MRPL42, IL21R, TMUB2, SYVN1, SKA2, COL26A1, UBA1, APEH, SNRNP25, RCC2, CCDC92, JARID2, PPM1A, CAPSL,
YBX3, H1-0, KDM4B, GBP5, APIP, MEIS2, RNASE3, LRRC37A4P, H1-3, PTPN14, BBS2, FAR1, PAQR3, OTUD5, EFHD2, ZNF346, CDC23, PSMD12, SUPT5H, ECE1, MAP4, WASF2, BAG3, ARHGEF4, NPHP4,
ZNHIT2, EDEM2, GSDMD, ZNF569, HINFP, LAS1L, P2RX2, ATAD3A, SYT12, XRCC3, PPP1R9B, IFT20, MAPK8IP3, MYL6, ZNF468, STIL, ILF2, TOMM40L, TAC3, MED17, CLEC16A, HAUS1, NADSYN1, GOLGA7, UBL3,
SP4, THRAP3, GLYCTK, PSD4, PALD1, PPCDC, CD3G, TECTB, ZNF576, ZNF420, DAZAP1, ADGRG1, VAMP4, GGA2, TLCD1, CALM3, CEP152, GMPR2, EEF1G, USP44, H2AC4, PPP1R10, TNFRSF4, FAM78A, RABEP2,
ATP8A1, RINL, PAIP2B, VRK1, PCMTD1, SWSAP1, MRPL27, MON1B, DEGS2, TMEM138, TMCC1, ROCK1, TM2D3, RAB6A, C2CD3, RAP2B, MAP2K3, SERTAD1, LIME1, COIL, YIPF6, MAP4K5, CISD2, GOLM2, ATG5,
PLOD3, SLC52A1, RBM12B, FTSJ1, PDIK1L, ZNF7, CCR4, ZNF217, PFDN2, CYP4V2, OTUD6B, CNR2, GINS4, PNOC, RNF31, EFTUD2, TCERG1, KAZN, SLA, NLRC5, C21orf91, ZFP64, VPS33B, TMEM123, TBC1D5,
WDR54, IPO11, GEMIN7, ZNF19, COPS6, MPDU1, SPAG7, CKS2, INCENP, TMEM219, TAX1BP1, SLC33A1, ADAMTS10, ANO8, DENND6A, CAPNS1, CA4, LRRC71, SNRNP200, TMEM147, TOP3B, SLC35G1, JAK2, RNF141, MPZL1,
SPTY2D1, PCMT1, SRL, VIPR2, COMMD8, ELMO2, EI24, RMRP, TTC9, LAMC2, DCP1A, CIRBP, DDX55, PFDN6, GUCY2D, MADCAM1, ERICH1, MESD, MLST8, ZNF345, IFT70A, BBS5, DGCR6, COPS8, KIF18B,
ZMYM4, AGPS, PAG1, FBXO9, SLC16A7, FMNL3, ZFAND2B, RAD23A, HSP90AB1, BLCAP, TFB1M, H4C13, KLHL12, RCN3, RPS8, UQCRFS1, TOMM20, STAT4, LRCH1, CCN5, TNFSF4, NELL2, KCNK5, ATXN7L1, MRFAP1,
PIH1D2, SASH3, TIFA, SPG11, ABCD1, GUCY2C, GNB1L, TOM1, MAD2L2, UBXN4, ARHGAP1, ELF2, CCR9, DENND4A, MZF1, CLIC1, MCFD2, ATP5MC2, RAD9A, CANX, DOK1, GTF3C2, PRSS2, GNB1, DNAAF5,
EPC1, AKAP5, NAGS, YWHAG, NCKIPSD, C9orf40, CEP128, HRC, RAF1, TM9SF2, ITM2B, CUBN, CAMLG, EIF3J, KRTAP19-8, SNRPD3, C1orf162, TIMM13, FLT1, CCT8L1P, NCBP3, WRAP73, HTRA4, KRT36, NDUFB7,
LYPD3, GSS, C2orf42, WDFY1, SLC38A10, NMUR1, AGPAT4, SIVA1, ZFP36L1, TM7SF2, BCAN, ZDHHC19, KAT6B, PDCD5, UBAP2, SUV39H2, ZNF333, KDM3A, PRSS27, MSL3, TCF3, VPS45, ATP6V0A4, EDC4, ZFAT,
XIAP, HOPX, OGFOD3, STK36, NCAPH, EWSR1, SAMD3, NDUFAF1, CAPN1, OXSM, TUBD1, LIPC, POGZ, GATA3, RSAD1, ARID4A, NFYA, TRMT1, SURF2, IL4, BRD3OS, UNKL, CLEC2A, PSMD7, SP140L,
OXCT1, SCO1, EIF6, CYLD, HNRNPA2B1, DPM1, PDP2, LEPROT, S100A10, PGM2, TGFBR1, CLINT1, GPS2, CHM, ZNF598, ZNF680, ZNF512B, TUBB4B, C7orf25, ZNF573, CFAP58, MTR, DCAKD, ITPR3, STIM1,
ERI1, CDK5, ARHGAP32, PCGF1, TNFRSF14, MPRIP, C22orf39, TTLL11, PHF3, RPS25, BDH1, EMC2, PDCD4, SFSWAP, DNM1, PFKFB2, DMRTB1, KCNN3, CNOT9, CACYBP, PPP1CB, TBC1D2B, RPAP3, SYNM, THEM6,
SPTSSB, TAPT1, CFAP69, CTDSPL, DHX16, MLNR, ZNF529, SMIM15, KMT5C, CCR2, TTC1, LRRC4, UBR5, CUEDC2, EIF4EBP2, LIMD1, LMTK3, TMEM181, AKIRIN1, CMTM3, SCAP, UBA52, SNX13, DOCK2, FANCC,
TIAM1, PDE4DIP, TMEM126A, NSD1, CDC34, BCOR, JUND, SCAF4, RAB5C, DIAPH2, NDUFB6, BRD10, ZNF211, LRP10, ANTXR1, FKBP2, TAF2, APOL1, DCUN1D5, EXOG, CHST15, SLX4IP, GINS1, DAB2IP, ECSCR,
AKT1, HNRNPA3, RHBG, TBC1D20, TMEM220, PIGQ, GK, DYRK1B, PGBD2, DPP7, WAS, CREB5, IFT88, PGM1, SLC33A2, PHAX, SH2B1, MLN, DLG3, EEIG1, CIMIP5, HPS3, OCEL1, EIF2B1, NUTM2A-AS1,
GPR183, SRBD1, CD83, MOSPD2, GGA1, NR2C2, ISYNA1, ATP9B, ACBD6, FRAT1, SF3B6, LONRF2, SELENOS, ADPRS, SLC6A9, CCDC86, LINC00092, NDUFC2, CHLSN, NRDC, TOP2A, TXNDC11, BBS7, ZNF549, RAN,
EMC9, SYTL1, CIBAR2, GSTO1, PDIA5, SORCS3, NIPA2, OSBP, LIMD2, DTYMK, OTULINL, HES3, SIRPD, THBS1, GDPD1, ZNF683, ADAM8, RGS12, GPA33, HOMER1, SDC3, ZMAT2, CNOT2, BRD9, SMAD3,
SPAG16, LPAR3, SDHD, DDX60, PRSS58, ARHGAP39, EEF2, TSEN15, MIGA2, TAS2R50, SLC52A2, ZNF592, RECK, DUSP16, COG3, RUSC1-AS1, TLK1, CERS2, WIPI1, NAA80, SERP1, CTSC, DCAF11, LARS2, RPL22,
RABGGTA, ATP13A2, FOXK1, C6orf136, POLR2M, AMPD3, PSMD1, DPEP1, YWHAB, CHP1P2, ZDHHC14, SLC17A5, RESF1, ST6GALNAC6, ACBD7, GID4, COPS4, CD200R1L, PRR29, HIVEP1, SLC9A8, RCAN3, ARAP2, CBL, KANK4,
SLC43A1, ACTR2, FKBP7, ATP23, ZNF271P, NUP35, LBR, FSD1L, SRPRA, DDX46, ADAMTS17, SRP14P1, MRPL20, GSTO2, C11orf24, JAG2, BEAN1, PLSCR3, ACOX3, NMBR, FAAP20, NR3C2, ZNF519, KRTAP5-5, PUM1,
ZNF100, DSCC1, CEMIP2, LSM2, MAPK1IP1L, GPR39, HEATR3, VPS53, ZNF565, FAM181A, SUPT16H, SCAF11, CYB5D1, NR6A1, AARS2, CTTN, SMOX, CSK, CDC42SE2, RSBN1, CUX1, SLC9B1, ZNF429, OR4D9, BRME1,
ZFAND3, HACE1, RRBP1, XRN1, PIAS4, ZFAND6, TONSL, RNASE6, MED9, UBASH3B, TTC39A, EMCN, PRMT6, NIPA1, KIF2A, COX10, JPH2, AP2A2, PRTFDC1, LIN37, SERTAD3, PMVK, PCNX3, CCDC126, ATXN1,
PKIA, MINDY1, MPHOSPH8, RNF8, MED18, SUCLA2, SLC25A42, ARHGAP4, COQ10B, KCNQ1, RRAGD, TEX261, CWC25, ZNF550, FARP2, BEND3, SMNDC1, NCOA4, CNTROB, HACL1, TSPYL2, UNC13D, ZNF497, BCL6, PCF11,
CCT5, PTTG1, NRP1, POLK, VPS52, DNAJC5B, LEPROTL1, TALDO1, KIF6, FBXW9, PC, RHBDD1, ZDHHC18, BRD3, HOMEZ, AHNAK, ATP6V1C1, HSD17B10, DPH3, BCL11B, LIPM, POGK, PPP1R27, SLC38A2, SHQ1,
UBE3A, AGO3, PANK3, PIGH, TNFSF8, CXXC5, GIPC1, NFKBID, LANCL1, PDCD10, RPP21, EDN3, ALDH1A1, WWP2, CBR4, BTBD8, RNLS, EDN1, NDUFAF4, SLC12A9, ZFP36, CCNC, ENDOG, CFAP410, SPACA1,
COL28A1, COQ6, CRNN, E2F8, FIGNL2, SLMAP, ADAMTS7, MED24, LGALS9, AKAP13, LRRC59, NUBP2, ARAP3, ZNF443, RPRD2, DNAJC2, SNX19, MMAA, PRDX2, STAT6, ZCCHC14, TAF12, ANKRD10, RIPK2, EPC2,
TIPRL, NDUFA1, DHRS7, VLDLR-AS1, SLC71A1, CAMK2G, LIM2, DR1, ACTL6A, ARL4D, NOL9, PRMT1, PKD1, RBM15B, ZNF354B, IRAK1BP1, WBP2, SPPL3, LSM8, HSD17B12, DUSP10, EMC4, PHYHD1, ACAD9, RAC3,
CDKN2AIP, KIF1B, TIMM44, INO80, WNT10A, TTC14, LY9, AMOTL2, ANKRD9, ZNF574, RTN3, CDR2L, PRDM10, FAAH2, ZNF407, MAGOH, FHIP2A, CPNE2, ERN1, TWF1, SLC22A16, VKORC1, GTF2IRD1P1, RPS12, H2BC10,
NSUN2, ZNF787, MANEA, MTMR6, FMN1, CDK9, G6PD, DDIT4, MAP3K7, KHSRP, RPL13, GLCCI1, SRRT, ZNF543, SPP2, COASY, NOA1, TMEM120A, RNF11, UBR2, PPP4R3B, DEPTOR, DECR1, NSUN5P2, SPMIP2,
CLK2P1, DNM1L, ZNRF3, PHTF1, CCNI, H4C9, BTBD1, CHRNB3, SNX6, TSN, CISH, PML, PCBP1, IL36A, CHST11, RPL27A, MYSM1, NUDCD1, COLGALT2, ZNF609, ESCO2, SYT6, KLLN, COPB2, RIOX1,
BCL3, DNAJB2, MRPL44, NPLOC4, XBP1, MACIR, PRKAR1A, VEGFA, ZNF134, PSMD13, ZNF771, NAGPA, PDK1, FXYD2, TMED2, TTC4, RPS5, TMEM41A, POLR2D, EFEMP2, TMEM260, LINC01565, ZNF764, FGGY, ZNF512,
IPO13, COPS2, RNF44, TIGD6, MRPL30, NPM3, CSNK2B, MID1IP1, CEP170P1, PARP8, ABLIM1, CLPTM1L, GCH1, CDKL3, PSMA8, ZFAS1, ANKRD16, ARV1, TMX1, WARS2, OXSR1, SOCS3, KGD4, ARL15, RPL8,
OAT, XTBD1, TCTN3, DCAF5, PGD, SRPK2, ZNF71, TPCN2, TMC8, PSAP, SBDS, TRUB1, MAP3K14, SARAF, RPS14, CIC, GTF2F2, LRRC27, CLK4, TRMT2B, GTF3C6, ZNF354A, TNPO3, ZNF799, LOC652276,
BCKDHB, STIP1, IMP4, ZBTB18, LINC00515, LEF1, COX7B, NAB2, COQ8B, KLHDC10, FMNL1, PHKA2, CDKN1B, SH3PXD2A, MPI, DCTN5, SOAT1, IDH3G, POR, XYLB, NOL6, UBXN1, DNAJC17, BLTP3A, TMSB15B,
KPNB1, MGA, ZC3H3, RIDA, SLC2A6, KYAT1, ZNF507, LARP4, SCFD2, ZFYVE26, PPIL1, MCF2L, MED6, MSH5, SYNRG, H4C8, NMT2, PDIA4, LZTS1, NSMAF, CRK, GTF2A2, SRPRB, MIX23, ABCG4,
CST7, INPP5D, LMF1, DELE1, HIBADH, TROAP, NAALADL2, IER3, GRN, AIP, ZNF324, SENP2, CD300A, MEIS3, APH1A, CAMTA2, PTRH1, MXRA7, PSMA3, PCYT1A, ZSCAN21, AP1AR, TSPAN3, LCOR, HIVEP3,
SPRYD7, SLC25A14, QTRT1, FERMT3, SLC22A4, ZFYVE9, POLR1D, POLR1F, ICAM1, DET1, ANKH, PPP4C, PUM2, IPO7, IL22, CA11, NSUN5, USP5, BIRC6, EMILIN1, OTUD3, LCP1, RMDN1, NLRX1, GPATCH8,
SPAG1, CDK12, RPS27, ECT2, LRRC34, LINC-PINT, RIPK1, MCUR1, FBXW7, PLEKHB2, ZNF782, RNF217, MIS18BP1, MTPAP, CMSS1, LINC01973, ASB3, METTL2A, SYNCRIP, ETFRF1, ERCC3, IMPDH2, AP2S1, LSM11, SREBF1,
CENPC, FAAP24, ZNF564, SUGT1, RTL8A, IL6ST, ZNF75A, AARSD1, C15orf62, LDB3, RUSC1, TWF2, TRIM2, CDC42BPG, CHST7, RAB4A, BICDL1, GRTP1, MAT2A, PRICKLE3, IL6, CARTPT, CBX5, LCP2, SDF2L1,
ZNF70, MED25, CCZ1P-OR7E38P, ARID3A, HPF1, PGAM1, BORCS7, EHMT2, AGTRAP, WDR53, SCN8A, EXOC2, HEATR5A, GTF3A, HSPH1, GOLGA5, CBFA2T2, CD1D, VPS4A, MEGF11, ADIPOQ, U2AF2, NIPSNAP3A, SLC16A13, F2RL2,
LBH, S100B, MTERF3, RNPC3, CARD8, POLR3E, OSGEP, RPLP0, TRAPPC14, SPATA13, SACK1A, P3H4, SYN1, IDH1, SLC25A3, SPG7, BCL10, VANGL1, MGST2, ANKRD44, E2F7, ANLN, TMEM14A, HADH, SRSF1,
EID2, IKZF3, THEMIS2, XRCC2, H4C2, ZFC3H1, USP8, UBXN2B, FYRD1, NSMF, TMCO6, TNRC6A, STAP1, FGF14, ANK2, STMN3, EID2B, BOLA3, DCAF6, TRAPPC2B, TMEM170A, TMED5, ACSF2, TCAF1, CFAP299,
ZNF367, PRKCZ, ZNF317, METTL13, KLF13, WDR41, SNX12, NFAT5, RPN1, CD8A, RAP2C, NUDT7, MLLT10, AGBL2, CYTH2, QTGAL, SRSF11, ZNF391, CSE1L, CSNK1G3, A1BG, TECR, MATCAP2, PACS2, AGO2,
ICOS, EIF4B, ATP6V0C, CROT, KIAA0040, PPP4R1L, UBR4, USP25, MVB12A, HVCN1, NRARP, ERH, ICE1, CHMP5, SPOCD1, CCNL1, C5orf34, LINC00523, TIGAR, PDCD6P1, INPP5A, PRKD2, CAMKMT, PRR13, ATF6B,
UBASH3A, DNAJB6, ELOVL1, EPRS1, LYRM2, KSR2, CNTRL, NKX2-6, ZNF530, LAGE3, FBXL14, SYNC, ATG4C, TMEM248, CLSTN3, SNRK, GPR88, RARS2, DEK, TM9SF3, FRRS1, NAPEPLD, NOSTRIN, B2M, PRMT5,
STIM2, WT1, MLLT6, OSGIN2, ABRACL, UBN2, FAM117B, TAF1A, STX12, KRT73, HROB, KIF20A, CCT2, MRPL13, CD247, TNKS2, RYR3, EIF4E, GPR84, ZSCAN31, CAPZA2, YLPM1, SEC31A, MRFAP1L1, SLX4,
MAP3K3, PSAT1, GRAMD1A, IGF1, RPL27, POLR3F, BIN3, RNU6ATAC, ZMYM6, FKBP1A, SNAPC1, SSR1, STAG3, CDT1, POM121C, AKAP10, SUPT4H1, GOLGA1, RALY, TIPE1, UBE2D2, MUTYH, ACTN1, MAGED1, CCDC61,
PTPN11, BCL2L13, SLK, PDK3, TMX3, CWC15, MRPS27, RPS9, SPRY4, MTIF3, DYNC2I2, ICAM2, APBB2, SNRNP70, UBTF, ESS2, KCNK18, KAZALD1, SIRT5, NNMT, THAP6, HSDL1, ZNF837, NEK5, CFAP298,
MIA3, SH3GLB1, BTRC, BUD13, TMSB4XP8, SLC2A4, AMMECR1L, PABPC1L, CSAD, NACA, COPG2, OXR1, ZNF438, MAP3K1, ZNF442, IL12B, EZH2, SNRPC, STT3A, IKZF1, KNL1, CAB39, ZHX1, RHEB, CLYBL,
IFT57, CLDN2, FOXJ1, TMEM143, UBE2O, VSX2, N4BP2, KIFC3, FSIP1, MED15, FKTN, ODF2L, NUDT8, ZC3H15, CHP1, MAST4, ITGB2, PGAP1, ADAM10, DUSP11, TNS4, SLAIN2, PSMB3, BTBD3, LTF,
GPR155, WBP1, TADA2A, PNPLA8, PHTF2, GALE, NUF2, FANCD2, ZW10, ZNF184, DDX47, SEC63, H4C16, COX19, LTBP3, ISCA1, CSF2, MCM4, CASP8AP2, EXOSC10, EPOP, TRIM33, ZMAT1, CDK5R1, CD180,
GRHPR, HDAC1, FBLIM1, CD244, SYNE3, NHP2, FITM2, ETNK1, RPL41, QTMAN, GMCL1, CALM2, HIGD2A, B3GAT3, TK2, PRDM15, EVI5L, AGO4, ASIC1, TM7SF3, RANGRF, OTUD4, RBBP8, SNX25, ISM1,
SAXO6, OR4S1, ARHGAP11B, CDK5RAP1, PXMP4, ADM, OGA, S100P, TRPC4AP, TET3, JPH3, ZRANB1, LINC02209, CD5, GATAD2B, SLC35F2, ZNF714, DIS3L, SPON1, SCYL3, RPS21, DNAJC5, ANKRD17, TMEM45B, CRYL1,
ALKAL2, TGOLN2, TMIGD2, PDE7B, SPOUT1, USP4, MNS1, G2E3, QARS1, DESI2, DENND4C, WFDC3, CCDC63, LRPPRC, SLC19A1, NARS1, RAD9B, RBKS, ZNF430, PHF10, ST6GALNAC3, BRD2, RPL4, EXTL2, SHB,
BLOC1S2, ZNF280B, NKTR, TMPPE, MEGF9, GNAI2, PGK1, COX18, RUVBL2, NKD2, HNRNPAB, SRSF7, RANBP2, ACSF3, USP1, SERP2, C10orf95, TDRD3, DONSON, SCUBE2, RPL30, PROSER1, DGKI, PEX11G, VTI1A,
DIABLO, POP4, HSF1, CTSB, CBFA2T3, DCAF10, ZNF107, PSMF1, NUCLEOLIN, PLEK, MKLN1, ICA1, BHLHE23, PTPN7, UHRF2, IRF2, LINC00200, FARSA, TNFSF18, TIMM10B, COPG1, FLJ42393, MAD1L1, ZNF733P, GARNL3,
LIN28A, MAP3K12, AHSG, HCN3, ANAPC5, TGFB3, LINC01512, CDV3, LINC01465, CCNE1, NKX6-2, FBXL8, RPS3, ZNF45, CYP20A1, RNASEH1, KIAA0319, PRKCSH, PCYOX1L, ATP6V0B, ACADM, MYL6B, FTL, MAP3K14-AS1, CCDC69,
TTC7A, FER, ZNF202, PPIF, CHID1, PDCL3, CCPG1, ADAM6, HYLS1, DEPDC7, TFE3, MTCL3, CLN8, KDM6A, ZFP14, SLC38A4, FOCAD, PEF1, SIK2, MKS1, DNM2, SUSD2, TRAF2, GPATCH2L, HHIP,
COMMD3, TIPARP, PLEKHB1, TRIM8, GPBP1L1, PHF20, RPS7, SLC17A7, ZNF180, PLPP7, PLPPR5, APP, UACA, BACC1, KIAA1549, LINC02914, CSTF2T, KTN1, ZSWIM8, CASC8, CARS2, NCBP1, SSNA1, SNHG10, GMNN,
ZDHHC2, H2BC6, MIER1, TTC17, PSMC4, FOXP1, TRMT112, TUBB6, EXOC6B, OSER1, REPIN1, COX7A2L, ELP2, B3GLCT, SKAP1, ALAD, SOBP, CDKN1C, ARHGDIA, DANCR, CHMP1B, SPOP, GFPT1, SDCBP, SPATA7,
ODAD1, TMEM102, C11orf58, ALDH4A1, PPM1K, ASPSCR1, TULP4, SPNS2, SLC35E3, USO1, PELP1, BSG, PPIL3, TMA16, ZNF324B, XCR1, NR4A1, SDE2, HSD17B4, CUL3, RNF19A, NARS2, UNG, NPM2, PRAF2,
PTK7, ZNF281, TPR, TSNARE1, ISCU, RRP1B, TBCEL, STK31, CMAHP, PLEKHA5, C5orf24, SLC25A19, TKTL1, NLRC3, SH3RF1, MED30, FAM234B, MAN1A2, MYCBP, ID2, MIR22HG, AKAP7, GEMIN4, RIC8A, NRSN2,
BLZF1, CCT6A2P, HELLS, ADPGK, UFC1, SMG7, SNX29, PRKAB2, DBH, RPAP1, THBS4, UGP2, FBXO7, TRAK2, ZNF16, AP1G1, RUFY2, ZNF875, CACNB4, ZNF394, BAG6, DNAJC12, MTFP1, ABCD3, TESK1,
CLNS1A, RPTOR, PITPNM2, SDAD1, FXN, TAF1B, SH2D1A, CLDN9, RTEL1, PIGT, EIF5A, KLHDC1, ZC3HAV1L, SLAMF6, EAPP, CD34, PPP2R2B, EPN1, SPAG5, FCHSD2, ACTR1A, FBXL20, CCNDBP1, PHF21A, GTPBP4,
ATM, NOAZFP, AMZ2, CARF, FRG1, ARHGDIB, GPR150, MRM2, PITPNC1, PRCP, GPRIN3, TADA3, IFT54, CPLANE2, CNST, EIF3E, SRSF10, RBM23, CCK, TM9SF4, SMTN, ZMYM2, GRM4, ALG1, QNG1,
H2BC17, FRMD4A, TMEM43, C1orf52, APPL1, ING2, SEM1, PTGS2, TMEM107, TMEM44, OGDH, PGS1, CAMK4, MRPL19, MFN2, SERAC1, ARIH1, TXLNA, CLTCL1, WARS1, SNAPIN, SLC7A5P1, PKIB, SIDT2, ZNF57,
CEP295, ZNF248, POGLUT2, ASPM, ELFN1, TBC1D23, PPCS, MRPL17, SNORD63, SACK1F, ZBTB38, ZNF469, IER5L, SIX2, AJUBA, AMD1, BLOC1S1, IRF8, PPM1G, CLEC2L, TAS2R40, SNRPD2, MAFA, RPS13, SATB2,
ATP5MC3, ERCC6L2, EMP3, DFFB, TPD52L1, LRRFIP2, KCTD5, KCNK13, ERGIC1, DCTN1-AS1, TRPV2, ZNF688, CD7, RPS6KB2, BNIP3, GOLPH3L, SH3YL1, RNF144B, APLP1, TSLIG2, C12orf60, NT5M, NONO, DARS2, ARRB1,
FRMD6, ADGRB2, UBL7, MTRES1, TBCC, CFAP251, ST3GAL4, MRPS7, NSUN4, ALOXE3, ZDHHC20, GARIN4, NCAPG, CEP85L, KARS1, NR2C2AP, ZNF790, PDE4B, PUS7L, BRF1, GET1, TBL1XR1, HYAL2, PIN1, MICOS10,
PPP6C, DCAF17, CSNK1G2-AS1, ZNF92, CCND3, TMLHE, SEMA4F, ZSCAN20, DNAAF3, FRS3, TMEM203, NFATC3, SFT2D1, TTLL9, THG1L, IRX5, GPAT4, AGO1, HEYL, CWC22, TMEM106B, ZPR1, TMEM42, SMC5, MBL1P,
NOP10, PAX7, H2AC19, MCM7, CMC2, INTS4, WDR35, UCA1, ECSIT, C4BPB, ADIPOR1, PDZD4, IL7R, SPATA4, PAN3, ATXN7L2, ST8SIA5, FBXO28, GAMT, H1-2, TXNIP, PLA2G1B, SERPINB8, POP5, RBM4B,
CD2AP, PFKP, TCF7, MAP2K5, ADIPOR2, TRIM31, SNX27, SACM1L, MRNIP, USP38, FNIP1, C17orf67, GSPT2, RTN4, CETN3, SLC25A13, ATP5PF, MICU2, MCM5, STON2, CYC1, DMPK, RAB12, GNG4, CDK10,
PPP2R5A, ABRAXAS1, OGFR, ZNF776, N4BP1, USP16, CLN5, MRPS28, NR1D1, SLC27A4, KCTD7, AREG, CYCS, EGLN2, POLR3D, PMS2P3, WASH3P, INPPL1, RTL5, BRCC3, AKAP4, TIMP3, MAPKAPK2, C1orf216, NSUN6,
MICAL3, RABL6, ASB6, BLOC1S5, MRPL35, DCP1B, HP1BP3, MLPH, PLA2G15, TCP1, LAMP1, PDXP, ATP5F1C, SRSF8, ZNF444, THAP4, DNAJC9, AIFM1, DIPK1A, MRPL47, APOBEC3H, HUS1, PPP1CC, KANK1, CCAR1,
GIT1, RAB15, RRM1, CHCHD2, RARS1, CLCN2, CDCA7, GCC2, WDR13, MTMR14, GUSBP4, ZMPSTE24, CAPN7, TMED3, ATP5F1E, INTS2, ZSCAN26, TMEM33, RPS10, SENP1, NCOA3, TBC1D2, CCNK, CXADRP2, RNGTT,
PITPNM1, ZNF780A, SLC25A12, MIAT, SETBP1, IL17RE, PKIG, TMBIM4, GMPPB, NOL10, HMGCR, UBE2B, TAFAZZIN, GAP43, BORCS5, TATDN1, PANK1, ARMC6, HCN2, RWDD1, TOR2A, TJP3, SEC22C, XPO1, STX3,
C14orf93, FAM221A, IFIT1, DNAJC24, STAU1, UFSP2, GNAI1, MSRB1, METTL6, CRTC3, BBX, ABR, TRIM56, PRKAR2A, NDUFS6, CMAS, ERAL1, TMED4, P2RX4, TSTD2, DGKD, UBE2S, ATP1A1, CPAP, CACUL1,
UBAC1, TMEM11, ZCCHC3, VPS13B, HDHD5-AS1, RAB24, SDCBP2, SHMT2, HERC1, FBXO32, GABARAPL1, EIF2AK1, JPT2, GPRIN1, ANKFY1, CLP1, CYYR1, MZT2A, DPYSL2, PPIE, RETSAT, ST8SIA4, LMNTD2, ZP3, ZNF706,
ADSL, GALNT2, WDR20, MYBBP1A, TSPAN17, PIGV, TBL2, RAET1E, ANKRD46, C15orf40, MOSPD3, AZI2, TXLNG, PCDH12, AP1M2, ZBTB9, CDKL5, NDUFB3, DHX30, LRFN4, TNIP3, EIF2AK3, LRRC23, PLIN2, EPSTI1,
STX4, PXDC1, CEP162, MRC2, HSPA6, PDLIM2, SAP30L, TNFAIP3, PXK, KLF7, CLN6, PDS5B, C2CD2, PTPN4, NOL12, CDK6, CTTNBP2NL, EIF1, XAF1, DAB2, ALG8, ILKAP, ERGIC2, MBD1, SRSF5,
CD164, PEX26, DHDDS, SESN3, SEPTIN6, LSM12, EOLA1, RNH1, SERGEF, MTMR4, MPP7, IBA57, ATF1, PDE8B, ZNF117, CIMAP3, DYNC2I1, C11orf65, ZFP62, SNORA22, SPSB2, CYRIA, OVCA2, TSR2, RNF130,
EBAG9, APOL2, PFN1, ATOH8, CSNK1G2, ADAM19, CLASP1, DLEC1, CYP2E1, MTF1, DHRS11, STYK1, ZNF709, STK25, TMEM60, ZNF74, RACGAP1, MED21, FAHD2A, SCAMP1, ACAA1, ATF7IP2, BCDIN3D, BCL7B, YARS1,
ZCCHC9, LOXL1, CNOT8, COMMD2, NT5C3A, ZNF513, KCTD17, LMAN1, CCDC57, DNPH1, EEF2K, ABAT, GPATCH2, TRAF3IP2, GMPPA, NKAP, DKFZP586I1420, DLEU7, ANKRD22, PPIA, LAMA3, CEP55, IMMT, GNG2, GSR,
IFT70B, RETN, ZNF584, HEATR6, HABP2, GTF2IRD2B, IRAG2, FARSB, DSN1, MRPS18C, ROGDI, GPD2, PRKAA1, ZC3H14, MAP2K2, FOXO4, SAMD1, EEF1E1, MBOAT7, ATR, LRRC74BNL, SCN2B, ALKBH2, METTL5, ABL1,
MATR3, MGAT1, OSBPL7, STAT3, LRRC37A3, FNDC9, ITGB1BP1, DNAH7, DMRT1, THADA, GAK, MICOS13, MINPP1, SOX4, CCDC28B, RSF1, NR1H2, CFAP74, ATP6V1A, DYNC1LI1, LRIF1, ZCCHC17, DHODH, CNPPD1, ATG2B,
MAP2K1P2, ZSCAN32, PTK2B, RHBDF2, DUSP22, ST13, BATF3, SRA1, SLC9D1, NDUFA11, METTL18, ARL4A, SHPRH, PPIB, COTL1, PLCB1, SPRED1, DPY30, H1-5, SLC4A7, KLHL15, DDX11, STARD7, ANO6, CRELD1,
PRPF8, SGSM3, DLX2, TSR3, AHCTF1, TET1, PTGR3, IER2, CRIP1, NENF, NAPA, GALNT10, PRKCD, ZNHIT3, PDRG1, ZNF273, BTAF1, CHTOP, CDON, FNTA, MEAK7, CC2D1A, ZNF428, STOM, LMBR1,
ASNS, FHIP2B, DDX39A, TBC1D25, SMARCA5, TREH, HECA, BRD7, PARP4, TRIM11, SERINC2, RPL29, PRRC2C, FGD5, AMDHD2, XIRP1, DUSP5, MCOLN2, CD3E, DOLPP1, WDFY4, ZBTB2, SMYD4, IK, PRKCA,
PTPRVP, GAN, GABPA, PUDP, MTMR2, OAS2, MAT2B, ETV5, GPX1, NGFR, NDUFV1, SH3BP5, CCL27, ZNF846, HSD11B1, PRM1, ERCC4, TDP1, GLI4, NADK2, UPK2, PRKX, APEX2, TCF25, NFE2L2,
LRRC47, XXYLT1, CIROZ, LCN12, ZNF570, NUDT15, LIN54, SIGMAR1, EXOSC3, GSDME, CNOT4, ADORA2A, XPO4, TBK1, KAT7, FLYWCH2, CSNK2A3, MRPL23, NOTCH1, KPNA5, PPP3R1, EIF4A3, BORCS6, ITSN2, ZC4H2,
ARL8B, NFYC, CCNT1, KIF4A, SYT3, ETAA1, HCFC1R1, ABCA1, ASPHD2, FAM9C, ANKS1A, MALSU1, HYOU1, PISD, UQCRC1, TSLIG3B, ZNF256, MINDY2, PCNX4, SLC39A1, ZNF491, PIK3R2, PNPO, PCK2, ZNF329,
ATP6V0E2, NDUFB11, SMARCC2, SOX9, ACOXL, TENT4B, RBM47, KIAA1958, CHI3L2, DECR2, IGF2R, RUFY1, TAF3, ATP5MC1, DSTYK, FGR, ARAF, GAL3ST3, FASTKD5, PLEKHA1, MIR550A3HG, CD82, CLN3, MT2A, GABARAP,
PRR7, RMP64, DRC2, HIGD1A, EARS2, CAMK2D, KRAS, TRMT61A, ZSCAN2, HEY1, ST3GAL1, SLC25A36, WDR70, FERRY3, ARPC5L, MRPS24, MAN2C1, GRB10, ZNF767P, RAB28, PAQR8, FAM168A, SCARNA5, KLHL8, NAT14,
MCM6, CIAO2A, ING3, HSPE1, DOCK7, SAMTOR, PRUNE1, ABCC4, GATD3, EPB41, GPATCH1, ZNF230, SPIN1, PHYKPL, NFXL1, NLRP3, SETD1B, PRDM1, STRBP, LINC02693, RRAGA, CCDC137, ILDR2, CENPV, SH2D7,
UBE2R2, STRIP2, CHIT1, ANAPC7, DDIAS, GNPNAT1, CIB2, C22orf15, ZNF252P, CCDC167, DLGAP1-AS1, CNTNAP1, HEMK1, VESTAR, GTF2H1, CCDC22, XPNPEP1, TLE4, LNX2, ARCN1, TFIP11, MAPT, CCNT2, GOLGA7B, RALB,
PCOTH, CCDC83, TNK2, NPTX1, PKN1, THUMPD1, NHLRC2, TIMCC, SPATA2, CRB1, NEK7, RNF114, PLXNA1, TLCD5, FKBP15, GNAZ, RELA, MIGA1, YES1, EXT1, UTP14A, SESN2, FPGS, BATF, TOGARAM1,
AP3D1, FBL, SELL, C5orf15, CDH17, SAMD12, LZTR1, ASF1A, BTG3, ELOVL6, LSM6, CENPP, ITCH, RTKN2, ST8SIA6, NCOA2, KRR1, CENPH, HCRT, NAV2, PWP1, CCDC33, DRG2, EYA3, DMBT1,
WNT4, LRSAM1, TRAPPC13, GIMAP4, HRK, ZNF200, MRPS18A, LHPP, TKT, VPS72, TSPAN2, ZNF431, MED28, ZCCHC13, NACC1, HACD2, ANK3, SPEN, IZUMO1, ALG2, CABIN1, URI1, NADK, DNAL1, ZNF23,
MXD3, KIF13B, RNF125, TSLIG1, CTPS1, ZNF407-AS1, SAMD10, PRKCG, RPL26, RPS26, CABCOCO1, CDC123, USP2, KCNE3, ZNF142, S1PR3, ZNF440, SEC24B, DEGS1, CYBC1, BIRC2, TCEA1, POLG, FABP5, BEST2,
GINS2, CDKN3, RPGR, SCN2A, DHRS4-AS1, SETD1A, RBIS, PLAAT2, TMEM53, PIP5K1A, SSU72, BCL11A, STX11, GLT8D1, CD48, TFEB, AP2B1, AKNA, E4F1, MLYCD, USP24, TOR1AIP2, PABPC1, TFCP2, PGBDF,
FAM91A1, EIF4G1, PTCH1, PLEKHO2, OGT, HBEGF, NFE2L1, CCR7, COQ8A, PPP1R1B, PLEKHA3, UBB, DLL1, LHX3, MCTP2, PTPN2, SPTLC1, NOPCHAP1, PIMREG, RFPL1, BACH1, ELMO1, TSFM, RNF146, CNIH3,
ERAP2, CASD1, SUSD6, COMMD7, MUL1, SLC39A8, METAP2, RTN2, STAMBP, MT1X, ACAA2, ALOX5AP, ATP1A1-AS1, GIMAP2, ZNF33A, TARDBP, TFAP4, TMBIM1, SAMSN1, SLF2, RRP1, UBE2V2, TPSG1, DPYS, MAPKAP1,
EFNA3, KRABD4, CCZ1, LONP1, SRXN1, ALG10B, PUM3, GADD45GIP1, PPP2R1B, E2F4, AXIN1, TCTN1, ZNF596, PARP2, RSRP1, SLC5A3, DRG1, CUL7, CNOT10, SLC28A2, NOLC1, CAPZA1, BCAT2, NEK11, HTATSF1,
EIPR1, MKNK2, VPS37C, CLASP2, PHIP, SFRP2, PCM1, KRT85, SLC9A6, PPIL2, GEMIN6, VCF2, SPOCK2, SIGIRR, TC2N, CRB2, FAM169A, SNX14, YIPF1, ANXA3, RPS19, RAD51C, SLC3A1, TMEM79, PYROXD2,
HMGCL, CXCR5, SYAP1, KLHL21, LARP1B, RNF216, ARAP1, ANAPC1, SFMBT1, NSFL1C, AKT1S1, ALDH5A1, MIER2, POLH, TMEM200A, GSTZ1, DNAJC10, ZNF831, ATG16L2, CDH13, SAMD9, DAG1, MYO1B, ZNF17, DRC9,
C19orf25, FARS2, EIF4G3, C20orf96, CCND1, DRAP1, AQP3, MRPS11, CYB5R4, SF3B4, PIGK, RHOT1, HNRNPF, ITGA2, POT1, CD276, FCMR, IFT56, TMEM161A, ZNF34, SLC35A3, ZFTRAF1, PDCD6, LTA4H, ZNF587,
NAP1L5, SPACA5B, PABPN1, LOC100129534, FBXO34, CNTLN, DHRS3, STAC3, KAT14, AGBL5, OR2S2, C16orf54, UQCR11, LSM3, MFF, ARSJ, CD2, ZNF627, RUNX1, C2CD4B, TRMT2A, GADD45B, TRRAP, PPP2R2D, TAF1D,
ARIH2, AMBRA1, GCM1, PIK3C2A, ASB13, BST2, NSMCE4A, ALKBH8, EGR1, IFFO1, FLNB, LINC00887, MAU2, LPIN1, CD37, RASA3, RSPO4, CANT1, ECI2, USP10, WDR45, KBTBD4, MAD2L1, RFXAP, SKOR1,
PLEKHO1, CHORDC1, DFFA, FBXO47, MIR9-3HG, FYB1, SIAH2, PYM1, TAF11, SNRPB2, NUBP1, ETV4, HCG9, DNAAF11, C19orf48P, ZNF516, DUT, DIS3L2, ADARB1, SHCBP1, CKAP5, RGMB, SFN, CLIP1, KATNB1,
PFAS, INSYN2A, WDR45B, ANKMY2, DAPK2, DOP1A, GCOM1, TCEAL1, ZBTB37, NEAT1, FAR2, HERC5, SPTLC2, STK4, TYW3, HNRNPLL, ABTB1, C1QBP, NBR2, MEFV, ITFG2, PVT1, GTF2A1, LTBP4, PTP4A3,
IL17RD, UBE2L3, METTL1, PIAS2, GGT5, LGI1, GARS1, DNAJC27, EBF4, ACTA2, IDE, TAF8, RABL3, EPAS1, SCML4, NIN, COMMD4, CHCHD6, UPF2, HERC4, ATP7A, TTF2, ATG12, ZNF566, MTX1,
NQO2, SNRPE, LGR5, RGS9BP, SETMAR, NDUFAF6, IDI1, PRPF39, MNAT1, SUDS3, PRMT7, CHD2, SDHAF3, FKBPL, AIPL1, TMCO1, GOLGA4, SP5, SH3BGRL, SFXN1, TRAM2, AFG3L1P, ESYT2, CFAP276, SNHG15,
DPH1, TPST2, TAMM41, SPHK2, HNRNPH3, VXN, CCDC7, PHF12, CENPS, PAX2, COPS7A, ZRANB3, ACP6, MSH6, FAM53A, PRR12, IL1RAP, DNLZ, ANKRD37, TMEM72, CAP1, CXorf38, SLC5A6, ARHGEF7, ITGA1,
PSMA4, CD226, ZFP41, TMEM50B, FRS2, ABHD5, EDAR, ITGAE, KCNIP1, NSRP1, DLEU2, NAA60, CYRIB, CUTALP, SMARCC1, CTCF, VPS13A, BLM, ARF3, EXOSC9, GPR6, POM121, EHBP1L1, VAPA, TOR3A,
WDR82, CSPP1, RFC1, PNPLA1, RPRML, RAP1BL, COA4, ACTR6, APMAP, PACRGL, MED31, ZNF610, UBR7, FASTKD1, SEC23IP, TMEM263, TMEM94, FANCG, GSTT1, IRF7, LRCH4, CDH26, RGS10, ZNF91, HES1,
C1orf220, BEND4, SLC26A6, GOLGA2, PRKAG2, KLHL18, UBE2D3, ZNF684, HCG27, HIPK2, RNF138, ATP2C2, RPL37A, RNF167, SLC35C1, DPH7, ZBBX, CAT, RRM2, TSC22D4, NKG7, SLC29A4, CASTOR3P, MCM9, MOB4,
AGTPBP1, EXOSC6, ELL, RSL1D1, TNFRSF1A, PPM1M, HDDC2, DTWD2, SNHG8, METAP1, SELENOW, DRC3, ANKRD26, SLC7A9, ELP1, IMP3, TOR1A, ACSL6, DAD1, LZTFL1, PCBP3, TADA1, PRPF38A, CCDC71, SGO2,
SLC11A2, SREK1, ATP5F1B, NDUFA13, CFAP20, UNC45B, THRA, GNB2, TNFRSF8, COX6A1, CTDP1, ZNF414, POLR2E, NUP133, PFDN5, SLIT1, PRR4, TAB2, ZFYVE28, ZFP36L2, GABPB1, ATF7, MTCH1, CELF2, ADCY7,
TRMT5, LINC03040, DBNDD1, RPL5, GDPGP1, MAPK1, SMUG1, PELO, SEPTIN9, FCHO1, NFE2L3, DMAC2, TJP1, ZNF114, DBNL, ITPK1, GPR61, ERF, NSDHL, LINGO1, NUFIP1, RPL32P3, CPEB2, TMEM185B, DNMT3B,
DPEP3, EOLA2, POLI, MFN1, SP3, FASTKD3, FAM229B, SFXN2, MVD, ATG13, DNAJC28, TNPO2, SKI, TMEM208, SLC38A12, YBEY, RLIM, HMX3, SNORA77, LDAH, LRFN2, TMOD3, TESC, TMEM95, LRP5,
MIF, DEDD, KHDRBS1, SLF1, COL2A1, PTPN22, MECR, ZNF829, SOCS4, ALKBH4, RWDD2B, SLC36A1, BTG2, METTL14, TSPAN14, PRKCB, MATK, RHOBTB2, KIF5B, RAD52, MAB21L3, EMC3, STK39, TAL1, PWP2,
GIMAP7, CACNA1A, NEK9, CUTC, IL21, ZNF552, ADNP2, GNAQ, ZNF121, VASP, SNHG4, TMEM183A, TTC31, GTF2I, KBTBD2, ZSCAN22, HMGN3, CDK5R2, MTFR1L, RER1, C16orf78, RBFA, CCM2, PIK3R3, RABGEF1,
ZFR, HSD17B11, SNX1, MTCL1, ACVR1, PABIR3, ALG10, DHX57, NEGR1, RPS27L, SPICE1, PRPF40A, ACADS, SPEF1, C1QTNF9, ATP5F1A, CPEB1, PRP4K, PDCD11, ZNF227, HSF2, MEX3C, ARSF, ACTR3, VPS28,
IQGAP3, CDCA8, CXXC1, WDFY2, ACOT11, PARK7, ARHGAP26, MYEF2, KRT19, KIAA1191, ADGRE1, PHYH, ATP7B, CNOT1, NBN, HHIPL1, VPS25, RPL36AL, DLX4, MTSS1, RASSF7, CLK2, RB1CC1, CD3D, RNMT
